N-(3-furylmethyl)eicosa-5,8,11,14-tetraenamide
Mus musculus, Comparative Toxicogenomics Database, MeSH C443680

N-(3-furylmethyl)eicosa-5,8,11,14-tetraenamide results in increased susceptibility to protein:
- Tnf (PMID 20626112)
